TLCD4 (Homo sapiens): relations recorded in Comparative Toxicogenomics Database
This database curates links between chemicals and genes. Its gene-to-gene pairs are inferred by rule, often only because both genes are linked to the same chemical, so the cited papers may not show a direct effect.

TLCD4 has its expression controlled by TGFB1 [PMID 30165855].
TLCD4 is affected by (-)-epigallocatechin 3-gallate [PMID 22079256]; 17beta-estradiol [PMID 30165855]; aflatoxin B1 [PMID 22100608, 27153756]; aflatoxin M1 [PMID 30928695]; all-trans-retinoic acid [PMID 21934132]; aristolochic acid A [PMID 33212167]; benzo[a]pyrene [PMID 19770486, 27901495, 32234424]; bis(2-ethylhexyl) phthalate [PMID 31163220]; butanal [PMID 26079696]; calcitriol [PMID 21592394]; chromium(6+) [PMID 30690063]; cisplatin [PMID 27392435]; clothianidin [PMID 29044138]; cyclosporin A [PMID 19770486, 25562108]; doxorubicin [PMID 29803840]; entinostat [PMID 27188386]; methylmercury chloride [PMID 28001369]; nickel atom [PMID 24768652, 25583101]; pentanal [PMID 26079696]; perfluorononanoic acid [PMID 35266797]; potassium chromate [PMID 22079256, 22714537]; sunitinib [PMID 31533062]; testosterone [PMID 21592394]; toluene [PMID 26717081]; trichostatin A [PMID 24935251].
TLCD4 is affected by valproic acid [PMID 19101580, 23179753, 24935251, 27188386, 29154799]; vorinostat [PMID 27188386].